Increased Pro-inflammatory mediators leads to Increase, Cell Proliferation (Epithelial Cells)
Key event relationship 1908, AOP-Wiki
Upstream event: Increased Pro-inflammatory mediators
Downstream event: Increase, Cell Proliferation (Epithelial Cells)

Part of:
- Increased DNA damage leading to increased risk of breast cancer (AOP 293)
- Increased reactive oxygen and nitrogen species (RONS) leading to increased risk of breast cancer (AOP 294)

Description:
Pro-inflammatory factors increase proliferation.

Weight of evidence:
Biological Plausibility is High. Inflammation is generally understood to lead to proliferation during recovery from inflammation.

Biological plausibility:
Biological Plausibility is High. Inflammation is generally understood to lead to proliferation during recovery from inflammation. Major inflammation-related transcription factors NF-kB, AP1, and STAT3 mediate proliferation and survival (Grivennikov, Greten et al. 2010). Inflammation enhances compensatory proliferation during wound healing including following inflammation-associated cell killing (Landen, Li et al. 2016), and contributes to proliferation via growth enhancing signals including changes to the microenvironment and promotion of stem-like characteristics (Grivennikov, Greten et al. 2010; Hanahan and Weinberg 2011; Kiraly, Gong et al. 2015). These effects can vary between tissues and in different contexts in ways that are not well understood (Grivennikov, Greten et al. 2010). In mammary gland and in mammary epithelial cells, inflammation-related transcription factor NF-kB and multiple cytokines promote proliferation and tumorigenesis (Connelly, Barham et al. 2011; Esquivel-Velazquez, Ostoa-Saloma et al. 2015).

References:
Connelly, L., W. Barham, et al. (2011). "Inhibition of NF-kappa B activity in mammary epithelium increases tumor latency and decreases tumor burden." Oncogene 30(12): 1402-1412.
Esquivel-Velazquez, M., P. Ostoa-Saloma, et al. (2015). "The role of cytokines in breast cancer development and progression." J Interferon Cytokine Res 35(1): 1-16.
Grivennikov, S. I., F. R. Greten, et al. (2010). "Immunity, inflammation, and cancer." Cell 140(6): 883-899.
Hanahan, D. and R. A. Weinberg (2011). "Hallmarks of cancer: the next generation." Cell 144(5): 646-674.
Kiraly, O., G. Gong, et al. (2015). "Inflammation-induced cell proliferation potentiates DNA damage-induced mutations in vivo." PLoS Genet 11(2): e1004901.
Landen, N. X., D. Li, et al. (2016). "Transition from inflammation to proliferation: a critical step during wound healing." Cellular and molecular life sciences : CMLS 73(20): 3861-3885.